Organism: Halobacterium salinarum (strain ATCC 700922 / JCM 11081 / NRC-1) (Halobacterium halobium)

Member: Thiamine thiazole synthase, gene thi4 (VNG_2604G), UniProt Q9HMC7, EC 2.4.2.60
  [ADP-thiazole synthase]-L-cysteine + glycine + NAD(+) = [ADP-thiazole synthase]-dehydroalanine + ADP-5-ethyl-4-methylthiazole-2-carboxylate + nicotinamide + 3 H2O + 2 H(+) [RHEA:55708]
  Cofactors: Fe(2+)
  Evidence for the pathway: by sequence model
Member: Phosphomethylpyrimidine synthase, gene thiC (VNG_0715G), UniProt Q9HRG2, EC 4.1.99.17
  5-amino-1-(5-phospho-beta-D-ribosyl)imidazole + S-adenosyl-L-methionine = 4-amino-2-methyl-5-(phosphooxymethyl)pyrimidine + CO + 5'-deoxyadenosine + formate + L-methionine + 3 H(+) [RHEA:24840]
  Cofactors: [4Fe-4S] cluster
  Evidence for the pathway: by sequence model
Member: Probable tRNA sulfurtransferase, gene thiI (VNG_1299C), UniProt Q9HQ72, EC 2.8.1.4
  [ThiI sulfur-carrier protein]-S-sulfanyl-L-cysteine + a uridine in tRNA + 2 reduced [2Fe-2S]-[ferredoxin] + ATP + H(+) = [ThiI sulfur-carrier protein]-L-cysteine + a 4-thiouridine in tRNA + 2 oxidized [2Fe-2S]-[ferredoxin] + AMP + diphosphate [RHEA:24176]
  [ThiS sulfur-carrier protein]-C-terminal Gly-Gly-AMP + S-sulfanyl-L-cysteinyl-[cysteine desulfurase] + AH2 = [ThiS sulfur-carrier protein]-C-terminal-Gly-aminoethanethioate + L-cysteinyl-[cysteine desulfurase] + A + AMP + 2 H(+) [RHEA:43340]
  Location: Cytoplasm
  Function: Catalyzes the ATP-dependent transfer of a sulfur to tRNA to produce 4-thiouridine in position 8 of tRNAs, which functions as a near-UV photosensor. Also catalyzes the transfer of sulfur to the sulfur carrier protein ThiS, forming ThiS-thiocarboxylate. This is a step in the synthesis of thiazole, in the thiamine biosynthesis pathway. The sulfur is donated as persulfide by IscS.
  Evidence for the pathway: by sequence model

Sub-pathway: thiamine diphosphate from thiamine phosphate
Step 1 of 1: Thiamine-monophosphate kinase, gene thiL (VNG_2011G), UniProt Q9HNP1, EC 2.7.4.16
  thiamine phosphate + ATP = thiamine diphosphate + ADP [RHEA:15913]
  Evidence for the pathway: by sequence model

Pathway: thiamine diphosphate biosynthesis (cofactor biosynthesis) in Halobacterium salinarum (strain ATCC 700922 / JCM 11081 / NRC-1) (Halobacterium halobium).
